EC 3.4.21.104: mannan-binding lectin-associated serine protease-2

Other names: mannan-binding lectin-associated serine peptidase 2; mannose-binding lectin-associated serine protease-2; MASP2; MASP-2; MBP-associated serine protease-2
Class: Hydrolases (EC 3.-.-.-) > Acting on peptide bonds (peptidases) (EC 3.4.-.-) > Serine endopeptidases (EC 3.4.21.-)
Reaction catalysed:
- Selective cleavage after Arg-223 in complement component C2 (-Ser-Leu-Gly-Arg-|-Lys-Ile-Gln-Ile) and after Arg-76 in complement component C4 (-Gly-Leu-Gln-Arg-|-Ala-Leu-Glu-Ile)
Comments:
- Mannan-binding lectin (MBL) recognizes patterns of neutral carbohydrates, such as mannose and N-acetylglucosamine, on a wide range of microbial surfaces and is able to initiate activation of the lectin pathway of complement.
- Displays C1s-like esterolytic activity (cf. EC 3.4.21.42).
- It also cleaves C4 and C2 with efficiencies that are relatively higher than those of EC 3.4.21.42.
- Belongs to peptidase family S1A.

Swiss-Prot proteins (3 in 3 organisms):
- Homo sapiens (Human): MASP2 (O00187)
- Mus musculus (Mouse): Masp2 (Q91WP0)
- Rattus norvegicus (Rat): Masp2 (Q9JJS8)
